Fe2+ Ferroportin transport
KEGG network element N01591, Homo sapiens
Type: Reference

Definition:
(Fe2++PCBP2) -- Ferroportin -> Fe2+(extracellular)

Steps:
1) (Fe2++PCBP2) is converted or moved to Fe2+(extracellular) (Fe2+) by Ferroportin (SLC40A1).

Metabolites:
- Fe2+ (C14818)

Genes:
- PCBP2; poly(rC) binding protein 2 (GeneID 5094)
- SLC40A1; solute carrier family 40 member 1 (GeneID 30061)

Network maps:
- Ferroptosis (nt06525)

Pathways:
- Ferroptosis (hsa04216)

References:
- Guiney SJ et al. Ferroptosis and cell death mechanisms in Parkinson's disease. Neurochem Int 104:34-48 (2017) doi:10.1016/j.neuint.2017.01.004
- Chen J et al. The multifaceted role of ferroptosis in liver disease. Cell Death Differ 29:467-480 (2022) doi:10.1038/s41418-022-00941-0
- Fang X et al. The molecular and metabolic landscape of iron and ferroptosis in cardiovascular disease. Nat Rev Cardiol 20:7-23 (2023) doi:10.1038/s41569-022-00735-4
